Reaction: 3 Malonyl-CoA + Butanoyl-CoA <-> 4 Coenzyme A + 4 CO2 + 5-Propylresorcinol (SABIO-RK)

Cannabis sativa: 3,5,7-trioxododecanoyl-CoA synthase (EC 2.3.1.206), OLS (B1Q2B6). Source: Characterization of olivetol synthase, a polyketide synthase putatively involved in cannabinoid biosynthetic pathway (PMID 19454282).
  Malonyl-CoA + Butanoyl-CoA => CO2 + Coenzyme A + 5-Propylresorcinol; tissue leaf; rate law Michaelis-Menten; recombinant; pH 5.5, 30 °C; kcat/Km(Butanoyl-CoA) 129 M^-1 s^-1, concentration(Malonyl-CoA) 0.0002 M, kcat 0.01112 s^-1, Km(Butanoyl-CoA) 8.61e-05 M